SNORD115-17 (Homo sapiens): relations recorded in Comparative Toxicogenomics Database

SNORD115-17 is affected by benzo[a]pyrene [PMID 27901495].